Metformin on Hepatic Steatosis in Adults with Nonalcoholic Fatty Liver Disease and Diabetes: Insights from the Cellular to Patient Levels
Effects of Metformin on Hepatic Steatosis in Adults with Nonalcoholic Fatty Liver Disease and Diabetes: Insights from the Cellular to Patient Levels. Kanokwan Pinyopornpanish, et al. Gut Liver. 2021 Nov 15;15(6):827-840. PMC8593497, F1

Mechanism of action of metformin in nonalcoholic fatty liver disease. (A) Decrease in de novo lipogenesis: (1) AMPK activation and increase inhibitory phosphorylation of ACC; (2) inhibition of ROCK-1 by metformin resulting in inhibitory phosphorylation of ACC; and (3) increase in leptin sensitivity attenuates de novo lipogenesis pathway. Decreasing fatty acyl CoA also decreases hepatic steatosis, decreases lipid-induced ER stress and decreases substrate for FA β-oxidation. (B) Increase in FA β-oxidation: (3) increase in leptin sensitivity induces PPARα-dependent FA β-oxidation; (4) up-regulation of proteins involved in mitochondrial lipid oxidation by metformin results in increased FA breakdown and energy combustion. (C) Decrease in inflammation and HSC activation: (5) decreased lipid-induced ER stress and oxidative stress due to decreased de novo lipogenesis; (6) TNF-α reduction decreases Kupffer cell and HSC activation resulting in reducing inflammation and fibrosis in the liver. (D) Direct degradation of intracellular lipid: (7, 8) induction of autophagy by restoration of SIRT1 activity causing lipolysis by lysosome (lipophagy).ACC, acetyl-CoA carboxylase; CPT-1, carnitine palmitoyltransferase; ECM, extracellular matrix proteins; ER, endoplasmic reticulum; FA, fatty acid; FAS, fatty acid synthase; HSC, hepatic stellate cells; LepR, leptin receptor; Monounsat. LC-FAs, monounsaturated long-chain FAs; P-AMPK, phosphorylated AMP-activated protein kinase; PPARα, peroxisome proliferator-activated receptor gamma coactivator-1α; ROCK1, Rho-kinase 1; Sat., saturated; SCD, stearoyl-CoA desaturase; SIRT1, sirtuin 1; SREBP-1c, sterol regulatory element-binding protein 1; TNF-α, tumor necrosis factor.

Automatic matches of the figure's words to Homo sapiens gene names (unchecked): ACY1, TNF, SCD, LEPR, ROCK1, SIRT1
Automatic matches of the figure's words to Mus musculus gene names (unchecked): Acy1, Tnf, Acc, Lepr, Rock1, Sirt1, fa
